Equation: beta-D-galactosyl-(1->2)-beta-D-galactosyl-(1->2)-D-galactose + H2O = beta-D-galactosyl-(1->2)-D-galactose + D-galactose
Left side:
- beta-D-galactosyl-(1->2)-beta-D-galactosyl-(1->2)-D-galactose [β-D-Galp-(1→2)-β-D-Galp-(1→2)-D-Galp]: CHEBI:150643; formula C18H32O16, charge 0
- H2O [water]: CHEBI:15377; formula H2O, charge 0; SMILES O
Right side:
- beta-D-galactosyl-(1->2)-D-galactose [β-D-Galp-(1→2)-D-Galp]: CHEBI:150215; formula C12H22O11, charge 0
- D-galactose [D-galactopyranose]: CHEBI:4139; formula C6H12O6, charge 0; SMILES OC[C@H]1OC(O)[C@H](O)[C@@H](O)[C@H]1O
Status: approved, chemically balanced.

Literature: PMID:39820076

Enzyme classification: EC 3.2.1.230, Hydrolases; Glycosylases; Glycosidases, i.e. enzymes hydrolyzing O- and S-glycosyl compounds
Cross-references: MetaCyc RXN-25592
Rhea entry RHEA:88311.
